EC 6.3.2.1: pantoate-beta-alanine ligase (AMP-forming) (BRENDA) (part 4 of 4)
Reaction: ATP + (R)-pantoate + beta-Alanine = AMP + diphosphate + (R)-pantothenate

kcat:
- 0.01 s-1 for beta-Alanine (25°C, pH 7.8, mutant enzyme K160C); Mycobacterium tuberculosis [Zheng 2004]
- 0.02 s-1 for beta-Alanine (25°C, pH 7.8, mutant enzyme Q164A); Mycobacterium tuberculosis [Zheng 2004]
- 0.039 s-1 for (R)-pantoate (25°C, pH 8.0, wild-type enzyme); Arabidopsis thaliana [Jonczyk 2006]
- 0.16 s-1 for beta-Alanine (25°C, pH 8.0, wild-type enzyme); Arabidopsis thaliana [Jonczyk 2006]
- 0.59 s-1 for beta-Alanine (25°C, pH 8.0, mutant enzyme E132A); Arabidopsis thaliana [Jonczyk 2006]
- 0.62 s-1 for (R)-pantoate (25°C, pH 8.0); Lotus japonicus [Genschel 1999]
- 0.81 s-1 for (R)-pantoate (25°C, pH 8.0, mutant enzyme E132A); Arabidopsis thaliana [Jonczyk 2006]
- 1.01 s-1 for beta-Alanine (25°C, pH 7.8, wild-type enzyme); Mycobacterium tuberculosis [Zheng 2004]
- 1.4 s-1 for (R)-pantoate (25°C); Escherichia coli [Tuck 2006]
- 1.4 s-1 for ATP (25°C); Escherichia coli [Tuck 2006]
- 1.4 s-1 for beta-Alanine (25°C); Escherichia coli [Tuck 2006]
- 1.5 s-1 for (R)-pantoate (co-substrate: beta-alanine, pH 8.0, 30°C); Staphylococcus aureus [Satoh 2010]
- 1.5 s-1 for beta-Alanine (co-substrate: (R)-pantoate, pH 8.0, 30°C); Staphylococcus aureus [Satoh 2010]
- 1.74 s-1 for (R)-pantoate; Mycobacterium tuberculosis [Wang 2003]
- 2.94 s-1 for (R)-pantoate; Mycobacterium tuberculosis [Wang 2003]
- 3.4 s-1 for beta-Alanine (25°C, pH 7.8); Mycobacterium tuberculosis [Zheng 2001]
- 3.4 s-1 for D-pantoate (25°C, pH 7.8); Mycobacterium tuberculosis [Zheng 2001]
- 6.08 s-1 for (R)-pantoate (25°C, pH 8.0); Lotus japonicus [Genschel 1999]

Specific activity:
- 1.36 µmol/min/mg; Lotus japonicus [Genschel 1999]
- 2.05 µmol/min/mg; Escherichia coli [Miyatake 1979, Miyatake 1976]

Function:
- significance and importance of conserved active site residues including His44, His47, Asn69, Gln72, Lys160 and Gln164 in substrate binding and formation of pantoyl adenylate intermediate. Molecular dynamics simulations of enzyme PS-ATP complex, substrate binding pocket and residue interactions analysis; Mycobacterium tuberculosis [Pandey 2018]
- drug target (the enzyme is a target in order to combat both drug-sensitive and drug-resistant strains of Mycobacterium tuberculosis); Mycobacterium tuberculosis [Suresh 2020]
- malfunction (alanine mutation of the catalytic sites of pantothenate synthetase causes distinct conformational changes in the ATP binding region. Analysis of the molecular mechanism of decreased affinity of the enzyme for ATP caused by alanine mutations using molecular dynamics simulations and free energy calculations); Mycobacterium tuberculosis [Pandey 2018]
- metabolism (the pantothenate synthetase is involved in the pantothenate biosynthetic pathway); Mycobacterium tuberculosis [Devi 2015]
- physiological function (pantothenate synthetase catalyzes the ATP-dependent formation of an amide bond between pantoate and beta-alanine); Mycobacterium tuberculosis [Hung 2016]
- physiological function (pantothenate synthetase, an enzyme that is involved in the pantothenate biosynthetic pathway, is essential for the virulence and persistent growth of Mycobacterium tuberculosis); Mycobacterium tuberculosis [Devi 2015]
- physiological function (the pantothenate biosynthetic pathway is essential for the persistent growth and virulence of Mycobacterium tuberculosis and one of the enzymes in the pathway); Mycobacterium tuberculosis [Devi 2014]

Localisation:
- cytosol; Lotus japonicus, Arabidopsis thaliana [Genschel 1999, Ottenhof 2004]

Source tissue:
- leaf; Arabidopsis thaliana [Jonczyk 2008]
- seed (transcript and metabolite patterns of CoA biosynthesis during seed development involving the enzyme, overview); Arabidopsis thaliana [Jonczyk 2008]

Variants:
- ATP is strongly bound to the catalytic core of the wild-type enzyme, limiting its movement to form a stable complex as compared to enzyme mutants; Mycobacterium tuberculosis [Pandey 2018]
- construction of an uxotrophic AtPTS knockout mutant, phenotype, overview. Complementation of the mutant phenotype by heterologous expression of Escherichia coli PTS gene panC. The panC transgene increases the total PTS activity in leaves by up to 500fold but does not affect the steady-state level of pantothenate. The AtPTS knockout phenotype is rescued by exogenous pantothenate; Arabidopsis thaliana [Jonczyk 2008]
- D63G (mutation increases the mobility of the gate loop in Escherichia coli pantothenate synthetase); Escherichia coli [Tan 2011]
- E132A (kcat for beta-alanine is 3.7fold higher than wild-type value, kcat for pantoate is 21fold higher than wild-type value); Arabidopsis thaliana [Jonczyk 2006]
- E77G (87% of wild-type activity); Mycobacterium tuberculosis [Wang 2003]
- G74D (mutation reduces the mobility of the gate loop in Mycobacterium tuberculosis pantothenate synthetase); Mycobacterium tuberculosis [Tan 2011]
- H44A (greater than 1000fold reduction in enzyme activity); Mycobacterium tuberculosis [Zheng 2004]
- H44A (site-directed mutagenesis, the mutant shows reduced catalytic activity compared to the wild-type enzyme); Mycobacterium tuberculosis [Pandey 2018]
- H47A (greater than 1000fold reduction in enzyme activity); Mycobacterium tuberculosis [Zheng 2004]
- H47A (site-directed mutagenesis, the mutant shows only weak interactions between ATP and enzyme leading to reduced protein catalytic activity compared to wild-type); Mycobacterium tuberculosis [Pandey 2018]
- K160A (greater than 1000fold reduction in enzyme activity); Mycobacterium tuberculosis [Zheng 2004]
- K160A (site-directed mutagenesis, the mutant shows only weak interactions between ATP and enzyme leading to reduced protein catalytic activity compared to wild-type); Mycobacterium tuberculosis [Pandey 2018]
- K160C (activity is markedly enhanced by the alkylation of cysteine with bromoethylamine); Mycobacterium tuberculosis [Zheng 2004]
- N69A (greater than 1000fold reduction in enzyme activity); Mycobacterium tuberculosis [Zheng 2004]
- N69A (site-directed mutagenesis, mutant shows reduced catalytic activity compared to the wild-type enzyme); Mycobacterium tuberculosis [Pandey 2018]
- Q164A (mutant exhibits 50fold less activity than wild-type enzyme); Mycobacterium tuberculosis [Zheng 2004]
- Q164A (site-directed mutagenesis, mutant shows reduced catalytic activity compared to the wild-type enzyme); Mycobacterium tuberculosis [Pandey 2018]
- Q72A (greater than 1000fold reduction in enzyme activity); Mycobacterium tuberculosis [Zheng 2004]
- Q72A (site-directed mutagenesis, mutant shows reduced catalytic activity compared to the wild-type enzyme); Mycobacterium tuberculosis [Pandey 2018]

Subunits:
- x * 18000, SDS-PAGE in presence of 2-mercaptoethanol; Escherichia coli [Miyatake 1979, Miyatake 1976]
- x * 33900, deduced from nucleotide sequence; Oryza sativa [Genschel 1999]
- x * 43000, SDS-PAGE; Fusarium oxysporum [Perez-Espinosa 2001]
- dimer; Escherichia coli, Arabidopsis thaliana [Jonczyk 2006]
- dimer (2 * 30000, SDS-PAGE); Escherichia coli [von Delft 2001]
- dimer (2 * 31611, mass spectroscopy, crystallization); Mycobacterium tuberculosis [Wang 2003]
- dimer (2 * 32677, deduced from nucleotide sequence); Mycobacterium tuberculosis [Zheng 2001]
- dimer (2 * 33000, SDS-PAGE); Mycobacterium tuberculosis [Zheng 2001]
- dimer (2 * 34000, SDS-PAGE); Lotus japonicus [Genschel 1999]
- dimer (molecular dynamics simulations show that the functional dynamics of the enzyme are dominated by motions of a flexible gate loop in the N-terminal domain and of the C-terminal domain. The gate loop motions dominate in Mycobacterium tuberculosis pantothenate synthetase while the C-terminal domain motion dominates in Escherichia coli pantothenate synthetase. Simulations also show that the correlated motions of the domains are severely compromised in the monomeric forms); Escherichia coli, Mycobacterium tuberculosis [Tan 2011]
- homodimer; Mycobacterium tuberculosis [Suresh 2020]

Molecular weight:
- 18000 Da (x * 18000, SDS-PAGE in presence of 2-mercaptoethanol); Escherichia coli [Miyatake 1979, Miyatake 1976]
- 30000 Da (2 * 30000, SDS-PAGE); Escherichia coli [von Delft 2001]
- 31611 Da (2 * 31611, mass spectroscopy, crystallization); Mycobacterium tuberculosis [Wang 2003]
- 32677 Da (2 * 32677, deduced from nucleotide sequence); Mycobacterium tuberculosis [Zheng 2001]
- 33000 Da (2 * 33000, SDS-PAGE); Mycobacterium tuberculosis [Zheng 2001]
- 33900 Da (x * 33900, deduced from nucleotide sequence); Oryza sativa [Genschel 1999]
- 34000 Da (2 * 34000, SDS-PAGE); Lotus japonicus [Genschel 1999]
- 43000 Da (x * 43000, SDS-PAGE); Fusarium oxysporum [Perez-Espinosa 2001]
- 65000 Da (gel filtration); Mycobacterium tuberculosis, Escherichia coli [Zheng 2001, von Delft 2001]
- 69000 Da (gel filtration); Escherichia coli [Miyatake 1979, Miyatake 1975, Miyatake 1976]
- 70000 Da (sedimentation equilibrium ultracentrifugation); Escherichia coli [Miyatake 1979, Miyatake 1976]
- 72800 Da (gel filtration); Lotus japonicus [Genschel 1999]

pH optimum:
- 10; Escherichia coli [Miyatake 1978, Miyatake 1975, von Delft 2001]
- 5.5 (exchange between beta-alanine and pantothenate in the presence of AMP); Escherichia coli, Arabidopsis thaliana [Jonczyk 2006]
- 7.8 (assay at); Mycobacterium tuberculosis [Samala 2014b, Samala 2016, Devi 2014, Devi 2015]
- 7.8 (in Tris-HCl); Lotus japonicus [Genschel 1999]
- 8 (in potassium phosphate); Lotus japonicus [Genschel 1999]
- 8-8.5; Brucella abortus [Ginoza 1955]
- 8.5; Staphylococcus aureus [Satoh 2010]
- 9 (assay at); Escherichia coli, Arabidopsis thaliana [Jonczyk 2008]
- 9 (synthesis of pantothenate); Escherichia coli, Arabidopsis thaliana [Jonczyk 2006]

pH range:
- 6-9 (50% of maximal activity at pH 7.0, 15% of maximal activity at pH 6.0 and pH 9.0 respectively); Lotus japonicus [Genschel 1999]
- 7.1-9 (in Tris-HCl, no activity at pH 7.0, 75% of maximal activity at pH 9.0); Lotus japonicus [Genschel 1999]
- 7.4-9.4 (7.4: about 40% of maximal activity, 9.4: about 80% of maximal activity); Brucella abortus [Ginoza 1955]
- 8-12 (about 50% of maximal activity at pH 8 and 12); Escherichia coli [Miyatake 1975]
- 8-9; Staphylococcus aureus [Satoh 2010]

Temperature optimum:
- 30 °C; Escherichia coli, Staphylococcus aureus [Miyatake 1978, Miyatake 1975, Miyatake 1973, Satoh 2010]
- 37 °C (assay at); Mycobacterium tuberculosis [Samala 2014b, Samala 2016, Devi 2014, Devi 2015]

Temperature range:
- 20-50 °C (20°C: about 60% of maximal activity, 50°C, about 25% of maximal activity); Escherichia coli [Miyatake 1975]
- 30-45 °C (30°C: maximal activity, 37°C: 90% of maximal activity, 45°C: 60% of maximal activity); Escherichia coli [Miyatake 1973]

pH stability:
- 5-11 (15 min, 40°C, stable); Escherichia coli [Miyatake 1978]

Thermal stability:
- 37 °C (pH 5.0-10.0, 15 min stable); Escherichia coli [Miyatake 1979, Miyatake 1975]
- 60 °C (10 min, complete loss of activity); Escherichia coli [Miyatake 1978]

Stability:
- lyophilized enzyme is very stable; Escherichia coli [Miyatake 1979, Miyatake 1978]

Storage:
- -20°C, no loss of activity; Lotus japonicus [Genschel 1999]
- -20°C, stable for 6 months; Escherichia coli [Miyatake 1979, Miyatake 1978]
- 4°C, 4 weeks, 25% loss of activity; Lotus japonicus [Genschel 1999]

Crystal structure:
- crystal structure analysis of the enzyme co-crystallized with (2-[(1-benzofuran-2-yl-sulfonyl)carbamoyl]-5-methoxy-1H-indol-1-yl)acetic acid, PDB ID 3IVX, determined at a resolution of 1.73 A, and usage of the structure for enzyme-ligand binding structure predictions in molecular docking; Mycobacterium tuberculosis [Devi 2015]
- crystal structure of the enzyme complexed with AMP, ATP or beta-alanine; Mycobacterium tuberculosis [Wang 2006]
- crystal structures of pantothenate synthetase complexed with diphosphomethylphosphonic acid adenosyl ester and pantoate resolved at 1.6 A and of apo Escherichia coli pantothenate synthetase resolved at 1.70 A are used as the initial structures for the simulations; Escherichia coli, Mycobacterium tuberculosis [Tan 2011]
- crystal structures with compounds 5-methoxyindole and 2-carboxybenzofuranoic acid bound in a ternary complex and in complex with 2-(2-((benzofuran-2-carboxamido)methyl)-5-methoxy-1H-indol-1-yl)acetic acid; Mycobacterium tuberculosis [Sledz 2010]
- crystals of native PS and PS complexed with alpha,beta-methyleneadenosine 5'-triphosphate, pantoate and the reaction intermediate pantoyl adenylate, crystals are grown by hanging-drop vapor diffusion, 0.003-0.005 ml of PS solution at 10 mg/ml PS is mixed with an equal volume of well solution, best crystals are obtained with well solutions containing 10%-15% polyethylene glycol 3000, 5% glycerol, 2% ethanol, 20 mM MgCl2, 150 mM Li2SO4 and 100 mM imidazole, pH 8.0 at 20°C, crystals diffract to 1.6-2.0 A; Mycobacterium tuberculosis [Wang 2003]
- native and selenomethionine labeled PS, hanging drop vapor diffusion, hanging drops are composed of equal volumes of PS and reservoir solutions consisting of 50 mM Tris-HCl, pH 8.0, 4%-6% polyethylene glycol 4000, crystals appeare at 19°C after 2-4 days, crystals diffract to 1.7 A; Escherichia coli [von Delft 2001]
- structures of the apoenzyme and the reaction intermediate complex are determined by X-ray crystallography to resolutions of 2.5 A and 1.85 A, respectively. Structural analysis indicate that the apoenzyme adopts an open and relatively mobile structure, while the complex structure is closed and entirely rigid. In the complex structure, pantothenate synthetase and acetate are bound in the active site. Acetate might mimic the substrate beta-alanine. Therefore, the complex structure might represent a catalytic state poised for in-line nucleophilic attack on pantothenate synthetase; Staphylococcus aureus [Satoh 2010]
- tertiary structure of the dimeric N-terminal domain of Escherichia coli pantothenate synthetase, to a resolution of 1.7 A, shows a second molecule of pantoate bound in the ATP-binding pocket. Pantoate binding to the ATP-binding site induces large changes in structure, mainly for backbone and side chain atoms of residues in the ATP binding HXGH(34-37) motif. ATP stoichiometrically displaces pantoate from the ATP-binding site; Escherichia coli [Chakrabarti 2010]

Cloning:
- expressed in Escherichia coli as a His-tagged fusion protein; Staphylococcus aureus [Satoh 2010]
- expression Escherichia coli; Lotus japonicus [Genschel 1999]
- expression in Escherichia coli; Mycobacterium tuberculosis, Fusarium oxysporum [Zheng 2001, Williams 2003, Perez-Espinosa 2001, Wang 2003]
- expression in Escherichia coli as N-terminal His-tagged protein; Arabidopsis thaliana [Jonczyk 2006]
- expression in Escherichia coli BL21 as N-terminal His-tagged protein; Escherichia coli [Jonczyk 2006]
- gene panC, expression in Escherichia coli strain BL21(DE3); Mycobacterium tuberculosis [Samala 2014a]
- gene panC, expression of His6-tagged maltose-binding protein fusion enzyme in Escherichia coli strain BL21(DE3); Mycobacterium tuberculosis [Kumar 2013]
- gene panC, recombinant expression as His-tagged enzyme, and expression in and complementation of the Arabidopsis thaliana knockout mutant phenotype by heterologous expression of Escherichia coli PTS, the panC transgene increases the total PTS activity in leaves of trangenic plants by up to 500fold but does not affect the steady-state level of pantothenate, overview; Escherichia coli [Jonczyk 2008]
- gene panC, recombinant expression in Escherichia coli strain BL21(DE3); Mycobacterium tuberculosis [Samala 2016]
- gene panC, recombinant His6-tagged enzyme expression in Escherichia coli strain BL21(DE3); Mycobacterium tuberculosis [Devi 2015]
- overexpression as a fusion protein with cytochrome b5 in Escherichia coli BL21(DE3). The advantages of the cytochrome b5 fusion system are its high expression levels in both rich and minimal medium, high solubility, stability, ease of purification, small size, and characteristic color; Escherichia coli [Mitra 2005]
- promoter:beta-glucuronidase analysis; Arabidopsis thaliana [Jonczyk 2008]
- wild-type and mutant enzymes expressed in Escherichia coli BL21; Mycobacterium tuberculosis [Zheng 2004]

Purification:
- fusion protein with cytochrome b5; Escherichia coli [Mitra 2005]
- partial; Escherichia coli [Miyatake 1975]
- recombinant His-tagged enzyme; Escherichia coli [Jonczyk 2008]
- recombinant His6-tagged enzyme from Escherichia coli strain BL21(DE3) by nickel affinity chromatography; Mycobacterium tuberculosis [Devi 2015]
- recombinant His6-tagged maltose-binding protein fusion enzyme from Escherichia coli strain BL21(DE3) by nickel affinity chromatography and gel filtration to homogeneity; Mycobacterium tuberculosis [Kumar 2013]
- recombinant PanC; Mycobacterium tuberculosis, Fusarium oxysporum [Zheng 2001, Perez-Espinosa 2001]
- recombinant pantothenate snthetase; Lotus japonicus [Genschel 1999]
- recombinant pantothenate synthetase; Mycobacterium tuberculosis, Escherichia coli [Williams 2003, von Delft 2001]
- recombinant PS; Mycobacterium tuberculosis [Wang 2003]
- using Ni-NTA chromatography; Staphylococcus aureus [Satoh 2010]

Application:
- drug development (Mycobacterium tuberculosis pantothenate synthetase (MTBPS) is a target for drug design in treatment of tuberculosis); Mycobacterium tuberculosis [Ntie-Kang 2014]
- drug development (the enzyme is an appropriate target for development of therapeutics to treat tuberculosis); Mycobacterium tuberculosis [Devi 2014]

Names used:
- MTBPS; Mycobacterium tuberculosis [Ntie-Kang 2014]
- PanC; Mycobacterium tuberculosis, Fusarium oxysporum [Zheng 2001, Perez-Espinosa 2001, Yang 2011, Kumar 2013, Samala 2014b, Samala 2016, Hung 2016, Devi 2014, Devi 2015, Pandey 2018, Suresh 2020]
- panthotenate synthetase; Mycobacterium tuberculosis [Wang 2003]
- pantothenate; Mycobacterium tuberculosis [Devi 2015]
- Pantothenate synthetase; Lotus japonicus, Oryza sativa, Escherichia coli, Mycobacterium tuberculosis, Arabidopsis thaliana, Staphylococcus aureus [Genschel 1999, von Delft 2001, Zheng 2004, Velaparthi 2008, Jonczyk 2008, Satoh 2010, Yang 2011, Tan 2011, Samala 2014a, Samala 2013, Kumar 2013, Samala 2014b, Samala 2016, Hung 2016, Devi 2014, Ntie-Kang 2014, Pandey 2018, Suresh 2020]
- PS; Oryza sativa, Mycobacterium tuberculosis, Escherichia coli [Genschel 1999, Wang 2003, von Delft 2001]
- PTS; Escherichia coli, Arabidopsis thaliana [Jonczyk 2008]
- Rv3602c; Mycobacterium tuberculosis [Samala 2014b, Samala 2016, Devi 2014]
- synthetase; Mycobacterium tuberculosis [Devi 2015]

References:
[Miyatake 1979] Miyatake, K.; Nakano, Y.; Kitaoka, S. Pantothenate synthetase from Escherichia coli [D-pantoate:beta-alanine ligase (AMP-forming), EC 6.3.2.1] (1979), Methods Enzymol., 62, 215-219.
[Miyatake 1978] Miyatake, K.; Nakano, Y.; Kitaoka, S. Enzymological properties of pantothenate synthetase from Escherichia coli B (1978), J. Nutr. Sci. Vitaminol., 24, 243-253.
[Miyatake 1975] Miyatake, K.; Nakano, Y.; Kitaoka, S. Some properties of pantothenate synthetase partially purified from Escherichia coli B (1975), Bull. Univ. Osaka Prefect, 27, 57-67.
[Miyatake 1976] Miyatake, K.; Nakano, Y.; Kitaoka, S. Pantothenate synthetase of Escherichia coli B. I. Physicochemical properties (1976), J. Biochem., 79, 673-678.
[Miyatake 1973] Miyatake, K.; Nakano, Y.; Kitaoka, S. Isotopic determination and optimum reaction conditions of pantothenic acid synthetase (1973), Agric. Biol. Chem., 37, 1205-1207.
[Ginoza 1955] Ginoza, H.S.; Altenbern, R.A. The pantothenate-synthesizing enzyme in cell-free extracts of Brucella abortus, strain 19 (1955), Arch. Biochem. Biophys., 56, 537-541.
[Genschel 1999] Genschel, U.; Powell, C.A.; Abell, C.; Smith, A.G. The final step of pantothenate biosynthesis in higher plants: cloning and characterization of pantothenate synthetase from Lotus japonicus and Oryza sativum (rice) (1999), Biochem. J., 341, 669-678.
[Zheng 2001] Zheng, R.; Blanchard, J.S. Steady-state and pre-steady-state kinetic analysis of Mycobacterium tuberculosis pantothenate synthetase (2001), Biochemistry, 40, 12904-12912.
[Williams 2003] Williams, L.; Zheng, R.; Blanchard, J.S.; Raushel, F.M. Positionoal isotope exchange analysis of the pantothenate synthetase reaction (2003), Biochemistry, 42, 5108-5113.
[Perez-Espinosa 2001] Perez-Espinosa, A.; Roldan-Arjona, T.; Ruiz-Rubio, M. Pantothenate synthetase from Fusarium oxysporum f. sp. lycopersici is induced by alpha-tomatine (2001), Mol. Genet. Genomics, 265, 922-929.
[Wang 2003] Wang, S.; Eisenberg, D. Crystal structures of a pantothenate synthetase from M. tuberculosis and its complexes with substrates and a reaction intermediate (2003), Protein Sci., 12, 1097-1108.
[von Delft 2001] von Delft, F.; Lewendon, A.; Dhanaraj, V.; Blundell, T.L.; Abell, C.; Smith, A.G. The crystal structure of E. coli pantothenate synthetase confirms it as a member of the cytidylyltransferase superfamily (2001), Structure, 9, 439-450.
[Zheng 2004] Zheng, R.; Dam, T.K.; Brewer, C.F.; Blanchard, J.S. Active site residues in Mycobacterium tuberculosis pantothenate synthetase required in the formation and stabilization of the adenylate intermediate (2004), Biochemistry, 43, 7171-7178.
[Ottenhof 2004] Ottenhof, H.H.; Ashurst, J.L.; Whitney, H.M.; Saldanha, S.A.; Schmitzberger, F.; Gweon, H.S.; Blundell, T.L.; Abell, C.; Smith, A.G. Organisation of the pantothenate (vitamin B5) biosynthesis pathway in higher plants (2004), Plant J., 37, 61-72.
[Mitra 2005] Mitra, A.; Chakrabarti, K.S.; Hameed, M.S.S.; Srinivas, K.V.; Kumar, G.S.; Sarma, S.P. High level expression of peptides and proteins using cytochrome b5 as a fusion host (2005), Protein Expr. Purif., 41, 84-97.
[Wang 2006] Wang, S.; Eisenberg, D. Crystal structure of the pantothenate synthetase from Mycobacterium tuberculosis, snapshots of the enzyme in action (2006), Biochemistry, 45, 1554-1561.
[Jonczyk 2006] Jonczyk, R.; Genschel, U. Molecular adaptation and allostery in plant pantothenate synthetases (2006), J. Biol. Chem., 281, 37435-37446.
[Tuck 2006] Tuck, K.L.; Saldanha, S.A.; Birch, L.M.; Smith, A.G.; Abell, C. The design and synthesis of inhibitors of pantothenate synthetase (2006), Org. Biomol. Chem., 4, 3598-3610.
[Velaparthi 2008] Velaparthi, S.; Brunsteiner, M.; Uddin, R.; Wan, B.; Franzblau, S.G.; Petukhov, P.A. 5-tert-butyl-N-pyrazol-4-yl-4,5,6,7-tetrahydrobenzo[d]isoxazole-3-carboxamide derivatives as novel potent inhibitors of Mycobacterium tuberculosis pantothenate synthetase: initiating a quest for new antitubercular drugs (2008), J. Med. Chem., 51, 1999-2002.
[Jonczyk 2008] Jonczyk, R.; Ronconi, S.; Rychlik, M.; Genschel, U. Pantothenate synthetase is essential but not limiting for pantothenate biosynthesis in Arabidopsis (2008), Plant Mol. Biol., 66, 1-14.
[Chakrabarti 2010] Chakrabarti, K.S.; Thakur, K.G.; Gopal, B.; Sarma, S.P. X-ray crystallographic and NMR studies of pantothenate synthetase provide insights into the mechanism of homotropic inhibition by pantoate (2010), FEBS J., 277, 697-712.
[Sledz 2010] Sledz, P.; Silvestre, H.L.; Hung, A.W.; Ciulli, A.; Blundell, T.L.; Abell, C. Optimization of the interligand overhauser effect for fragment linking: application to inhibitor discovery against Mycobacterium tuberculosis pantothenate synthetase (2010), J. Am. Chem. Soc., 132, 4544-4545.
[Satoh 2010] Satoh, A.; Konishi, S.; Tamura, H.; Stickland, H.G.; Whitney, H.M.; Smith, A.G.; Matsumura, H.; Inoue, T. Substrate-induced closing of the active site revealed by the crystal structure of pantothenate synthetase from Staphylococcus aureus (2010), Biochemistry, 49, 6400-6410.
[Yang 2011] Yang, Y.; Gao, P.; Liu, Y.; Ji, X.; Gan, M.; Guan, Y.; Hao, X.; Li, Z.; Xiao, C. A discovery of novel Mycobacterium tuberculosis pantothenate synthetase inhibitors based on the molecular mechanism of actinomycin D inhibition (2011), Bioorg. Med. Chem. Lett., 21, 3943-3946.
[Tan 2011] Tan, Y.S.; Fuentes, G.; Verma, C. A comparison of the dynamics of pantothenate synthetase from M. tuberculosis and E. coli: computational studies (2011), Proteins, 79, 1715-1727.
[Samala 2014a] Samala, G.; Devi, P.; Nallangi, R.; Sridevi, J.; Saxena, S.; Yogeeswari, P.; Sriram, D. Development of novel tetrahydrothieno[2,3-c]pyridine-3-carboxamide based Mycobacterium tuberculosis pantothenate synthetase inhibitors: molecular hybridization from known antimycobacterial leads (2014), Bioorg. Med. Chem., 22, 1938-1947.
[Samala 2013] Samala, G.; Devi, P.B.; Nallangi, R.; Yogeeswari, P.; Sriram, D. Development of 3-phenyl-4,5,6,7-tetrahydro-1H-pyrazolo[4,3-c]pyridine derivatives as novel Mycobacterium tuberculosis pantothenate synthetase inhibitors (2013), Eur. J. Med. Chem., 69, 356-364.
[Kumar 2013] Kumar, A.; Casey, A.; Odingo, J.; Kesicki, E.A.; Abrahams, G.; Vieth, M.; Masquelin, T.; Mizrahi, V.; Hipskind, P.A.; Sherman, D.R.; Parish, T. A high-throughput screen against pantothenate synthetase (PanC) identifies 3-biphenyl-4-cyanopyrrole-2-carboxylic acids as a new class of inhibitor with activity against Mycobacterium tuberculosis (2013), PLoS ONE, 8, e72786.
[Samala 2014b] Samala, G.; Nallangi, R.; Devi, P.B.; Saxena, S.; Yadav, R.; Sridevi, J.P.; Yogeeswari, P.; Sriram, D. Identification and development of 2-methylimidazo[1,2-a]pyridine-3-carboxamides as Mycobacterium tuberculosis pantothenate synthetase inhibitors (2014), Bioorg. Med. Chem., 22, 4223-4232 .
[Samala 2016] Samala, G.; Devi, P.B.; Saxena, S.; Meda, N.; Yogeeswari, P.; Sriram, D. Design, synthesis and biological evaluation of imidazo[2,1-b]thiazole and benzo[d]imidazo[2,1-b]thiazole derivatives as Mycobacterium tuberculosis pantothenate synthetase inhibitors (2016), Bioorg. Med. Chem., 24, 1298-1307 .
[Hung 2016] Hung, A.W.; Silvestre, H.L.; Wen, S.; George, G.P.; Boland, J.; Blundell, T.L.; Ciulli, A.; Abell, C. Optimization of inhibitors of Mycobacterium tuberculosis pantothenate synthetase based on group efficiency analysis (2016), ChemMedChem, 11, 38-42 .
[Devi 2014] Devi, P.B.; Samala, G.; Sridevi, J.P.; Saxena, S.; Alvala, M.; Salina, E.G.; Sriram, D.; Yogeeswari, P. Structure-guided design of thiazolidine derivatives as Mycobacterium tuberculosis pantothenate synthetase inhibitors (2014), ChemMedChem, 9, 2538-2547 .
[Ntie-Kang 2014] Ntie-Kang, F.; Kannan, S.; Wichapong, K.; Owono Owono, L.; Sippl, W.; Megnassan, E. Binding of pyrazole-based inhibitors to Mycobacterium tuberculosis pantothenate synthetase docking and MM-GB(PB)SA analysis (2014), Mol. Biosyst., 10, 223-239 .
[Devi 2015] Devi, P.B.; Jogula, S.; Reddy, A.P.; Saxena, S.; Sridevi, J.P.; Sriram, D.; Yogeeswari, P. Design of novel Mycobacterium tuberculosis pantothenate synthetase inhibitors virtual screening, synthesis and in vitro biological activities (2015), Mol. Inform., 34, 147-159 .
[Pandey 2018] Pandey, B.; Grover, S.; Goyal, S.; Kumari, A.; Singh, A.; Jamal, S.; Kaur, J.; Grover, A. Alanine mutation of the catalytic sites of pantothenate synthetase causes distinct conformational changes in the ATP binding region (2018), Sci. Rep., 8, 903 .
[Suresh 2020] Suresh, A.; Srinivasarao, S.; Khetmalis, Y.M.; Nizalapur, S.; Sankaranarayanan, M.; Gowri Chandra Sekhar, K.V. Inhibitors of pantothenate synthetase of Mycobacterium tuberculosis - a medicinal chemist perspective (2020), RSC Adv., 10, 37098-37115.